Left side:
- 1-octadecanoyl-2-(15-hydroxy-(5Z,8Z,11Z,13E)-eicosatetraenoyl)-sn-glycero-3-phosphoethanolamine [1-octadecanoyl-2-(15-hydroxy-(5Z,8Z,11Z,13E)-eicosatetraenoyl)-sn-glycero-3-phosphoethanolamine zwitterion]: CHEBI:146277; formula C43H78NO9P, charge 0; SMILES CCCCCCCCCCCCCCCCCC(=O)OC[C@H](COP(=O)([O-])OCC[NH3+])OC(=O)CCC/C=C\C/C=C\C/C=C\C=C\C(O)CCCCC
- H2O [water]: CHEBI:15377; formula H2O, charge 0; SMILES O
Right side:
- 1-octadecanoyl-sn-glycero-3-phosphoethanolamine [1-stearoyl-sn-glycero-3-phosphoethanolamine zwitterion]: CHEBI:75036; formula C23H48NO7P, charge 0; SMILES CCCCCCCCCCCCCCCCCC(=O)OC[C@@H](O)COP(=O)([O-])OCC[NH3+]
- 15-hydroxy-(5Z,8Z,11Z,13E)-eicosatetraenoate [(5Z,8Z,11Z,13E)-15-HETE(1−)]: CHEBI:78832; formula C20H31O3, charge -1; SMILES CCCCCC(O)/C=C/C=C\C/C=C\C/C=C\CCCC(=O)[O-]
- H(+) [hydron]: CHEBI:15378; formula H, charge 1; SMILES [H+]
Reaction SMILES (left to right): CCCCCCCCCCCCCCCCCC(=O)OC[C@H](COP(=O)([O-])OCC[NH3+])OC(=O)CCC/C=C\C/C=C\C/C=C\C=C\C(O)CCCCC.[H]O[H]>>CCCCCCCCCCCCCCCCCC(=O)OC[C@@H](O)COP(=O)([O-])OCC[NH3+].CCCCCC(O)/C=C/C=C\C/C=C\C/C=C\CCCC(=O)[O-].[H+]
Status: approved, chemically balanced.

Enzymes curated in Swiss-Prot (4 proteins, 4 organisms):
- Rattus norvegicus (Rat): Pla2g6, 85/88 kDa calcium-independent phospholipase A2 (P97570; physiological direction left-to-right; experimental; PMID:24648512)
- Cricetulus griseus (Chinese hamster) (Cricetulus barabensis griseus): PLA2G6, 85/88 kDa calcium-independent phospholipase A2 (A0A3L7I2I8; physiological direction left-to-right; by similarity)
- Homo sapiens (Human): PLA2G6, 85/88 kDa calcium-independent phospholipase A2 (O60733; physiological direction left-to-right; by similarity)
- Mus musculus (Mouse): Pla2g6, 85/88 kDa calcium-independent phospholipase A2 (P97819; physiological direction left-to-right; by similarity)

Literature: PMID:24648512

These participants make up RHEA:63256: 1-octadecanoyl-2-(15-hydroxy-(5Z,8Z,11Z,13E)-eicosatetraenoyl)-sn-glycero-3-phosphoethanolamine + H2O = 1-octadecanoyl-sn-glycero-3-phosphoethanolamine + 15-hydroxy-(5Z,8Z,11Z,13E)-eicosatetraenoate + H(+)
